# Peripherally-acting antiadrenergic
KEGG drug group DG01739

Class:
Cardiovascular agent

Members:
Prazosin
D08411  Prazosin (INN)
D00609  Prazosin hydrochloride (JP19/USP)  <JP/US>
Indoramin
D04531  Indoramin (USAN/INN)
D04532  Indoramin hydrochloride (USAN)
Trimazosin
D08212  Trimazosin (INN)
D06234  Trimazosin hydrochloride (USAN)
Doxazosin
D07874  Doxazosin (INN)
D00608  Doxazosin mesylate (USP); Doxazosin mesilate (JP19)  <JP/US>
Urapidil
D01333  Urapidil (JP19/INN)  <JP>
D08662  Urapidil hydrochloride
D01603  Bethanidine sulfate (JAN/USAN)
Guanethidine
D08030  Guanethidine (INN)
D02237  Guanethidine sulfate (USAN)
D04382  Guanethidine monosulfate (USP); Guanethidine sulfate (JP19)
D04399  Guanoxan sulfate (USAN)
Debrisoquine
C13650  Debrisoquin
D03664  Debrisoquin sulfate (USAN)
D04386  Guanoclor sulfate (USAN)
D07169  Guanazodine (INN)
D04398  Guanoxabenz (USAN/INN)
